Reaction: N-acetyl-beta-D-galactosamine 6-sulfate + 5-dehydro-4-deoxy-D-glucuronate = beta-D-4-deoxy-Delta(4)-GlcpA-(1->3)-beta-D-GalpNAc6S + H2O
Mass and charge balanced.
Compounds:
- N-acetyl-beta-D-galactosamine 6-sulfate (MNXM5834; chebi:63270), C8H14NO9S, charge -1, SMILES CC(=O)N[C@@H]1[C@@H](O)[C@@H](O)[C@@H](COS(=O)(=O)[O-])O[C@H]1O
- 5-dehydro-4-deoxy-D-glucuronate (MNXM729033; chebi:17117), C6H7O6, charge -1, SMILES O=C[C@H](O)[C@@H](O)CC(=O)C(=O)[O-]
- beta-D-4-deoxy-Delta(4)-GlcpA-(1->3)-beta-D-GalpNAc6S (MNXM732979; chebi:63267), C14H19NO14S, charge -2, SMILES CC(=O)N[C@@H]1[C@@H](O[C@@H]2OC(C(=O)[O-])=C[C@H](O)[C@H]2O)[C@@H](O)[C@@H](COS(=O)(=O)[O-])O[C@H]1O
- H2O (WATER; mnx:WATER), H2O, charge 0, SMILES [H]O[H]

The same reaction in each source database:
- KEGG: 4-Deoxy-beta-D-gluc-4-enuronosyl-(1,3)-N-acetyl-D-galactosamine 6-sulfate + H2O <=> 5-Dehydro-4-deoxy-D-glucuronate + N-Acetyl-D-galactosamine 6-sulfate
- Rhea: beta-D-4-deoxy-Delta(4)-GlcpA-(1->3)-beta-D-GalpNAc6S + H2O = N-acetyl-beta-D-galactosamine 6-sulfate + 5-dehydro-4-deoxy-D-glucuronate
- ModelSEED: H2O + 4-Deoxy-beta-D-gluc-4-enuronosyl-(1,3)-N-acetyl-D-galactosamine 6-sulfate = N-Acetyl-D-galactosamine 6-sulfate + 5-keto-4-deoxyuronate

Names: beta-D-4-deoxy-Delta4-GlcAp-(1->3)-D-GalNAc6S hydrolase; unsaturated glucuronyl hydrolase (ambiguous); RXN-12177.c; UGL (ambiguous); beta-D-4-deoxy-delta4-GlcAp-(1->3)-beta-D-GalNAc6S hydrolase; unsaturated chondroitin disaccharide hydrolase
EC numbers: 3.2.1.180 (unsaturated chondroitin disaccharide hydrolase)
Source identifiers: KEGG R10867, Rhea 31647, ModelSEED rxn22504
MetaNetX MNXR114179
